Rhamnulose-1-phosphate aldolase (rhaD, b3902, UniProt P32169)

Organism: Escherichia coli K-12 MG1655
EC: 4.1.2.19
Location: Cytoplasm
General function: Involved in metal ion binding
Specific function: Catalyzes the reversible cleavage of L-rhamnulose-1- phosphate to dihydroxyacetone phosphate (DHAP) and L-lactaldehyde

Pathways
Fructose and mannose metabolism (ec00051); Microbial metabolism in diverse environments (ec01120); Pentose and glucuronate interconversions (ec00040)

Reactions
L-rhamnulose 1-phosphate + L-Rhamnulose 1-phosphate => Dihydroxyacetone phosphate + (S)-lactaldehyde + Lactaldehyde

Metabolites
(S)-Lactaldehyde; Dihydroxyacetone phosphate; Glycolaldehyde; L-Rhamnulose 1-phosphate; Lactaldehyde

Gene Ontology
Function: aldehyde-lyase activity; binding; carbon-carbon lyase activity; catalytic activity; cation binding; ion binding; lyase activity; metal ion binding; rhamnulose-1-phosphate aldolase activity

References
PMID 9278503, PMID 8230210, PMID 16738553, PMID 10852886, PMID 12962479, PMID 11976494, PMID 8396120, PMID 8346018